# galR regulon

Organism: Escherichia coli str. K-12 substr. MG1655
Source: Abasy Atlas

Repressed targets (6):
- mglA (b2149), galactose ABC transporter - ATP binding subunit: strong evidence
- mglB (b2150), galactose ABC transporter - periplasmic binding protein: strong evidence
- mglC (b2148), galactose ABC transporter - membrane subunit: strong evidence
- galP (b2943), galactose:H+ symporter: strong evidence
- galR (b2837), GalR DNA-binding transcriptional dual regulator: strong evidence
- galS (b2151), GalS DNA-binding transcriptional dual regulator: strong evidence

Targets with both effects (4):
- galT (b0758), galactose-1-phosphate uridylyltransferase: strong evidence
- galE (b0759), UDP-glucose 4-epimerase monomer: strong evidence
- galM (b0756), galactose-1-epimerase: strong evidence
- galK (b0757), galactokinase: strong evidence

Regulator gene: b2837, DNA-binding transcriptional dual regulator GalR
